Pathway figure: Related molecules, genes, signaling pathways and biological function in HCC of miR-200 family
Paper: Mechanisms and Functions of MiR-200 Family in Hepatocellular Carcinoma. Yinqi Mao, et al. Onco Targets Ther. 2020;13:13479-13490. PMC7801920, F2
Possible Homo sapiens genes, matched automatically to the figure's text: ZEB1, HULC, ZEB2, SPAG9, RBBP4, FOXA2, VASH2, RHO, BMI1, DNMT3A, PBX3, GIHCG, PTEN
Possible Mus musculus genes, matched automatically to the figure's text: Zeb1, Zeb2, Spag9, Rbbp4, Foxa2, Vash2, Rho, Bmi1, Dnmt3a, Pbx3, Pten

Caption: Related molecules, genes, signaling pathways and biological function in HCC of miR-200 family. Two IncRNAs, HULC and GIHCG, can inhibit the miR-200 family. The miR-200 family can target ZEB1, ZEB2, SPAG9, RBBP4, Foxa2, MACC1 and VASH2. And they can regulate Caspase-3, BMI1, DNMT3a, PBX3, PTEN and Bcl-2. Finally, through PI3K/AKT, Rho/ROCK or JNK signaling pathway, the miR-200 family can mediate many tumor cell biological functions, like EMT, migration, invasion, proliferation and apoptosis.
